Sulfameter Predicted Metabolism Pathway new (PW176137)

Organism: Homo sapiens
Category: Metabolic

Description:
Metabolites of Sulfameter are predicted with biotransformer.

Proteins:
Cytochrome P450 3A4 (CYP3A4, P08684)

Compounds and other labels in the diagram:
Liver

References:
PMID 35536252